allantoin degradation IV (anaerobic)

Organism: Escherichia coli K-12 MG1655
Source: EcoCyc 27.1

Identifier: PWY0-41
Pathway class: Allantoin Degradation
Sub-pathways: allantoin degradation to ureidoglycolate II (ammonia producing)
Linked pathways: 3-phospho-D-glycerate -> glycolysis I (from glucose 6-phosphate)
Evidence: experimental
References: PMID 10601204

Summary:
(S)-(+)-allantoin is a common product of purine degradation. ECOLI is able to utilize (S)-(+)-allantoin as a sole source of nitrogen under anaerobic conditions, but can not utilize it as a sole source of carbon [PMID 10601204] (see also [PMID 34494882]).

The first step in allantoin degradation is the opening of the aromatic ring, yielding allantoate, performed by allantoinase. In the next step allantoate is hydrolyzed to S-ureidoglycine by allantoate amidohydrolase. While the second hydrolysis step (from S-ureidoglycine to S-ureidoglycolate) can happen spontaneously in a non-stereospecific manner, it is stereospecifically catalyzed by (S)-ureidoglycine aminohydrolase.

ureidoglycolate dehydrogenase then oxidizes ureidoglycolate to oxalurate which is converted into oxamate and carbamoyl phosphate by oxamate carbamoyltransferase; subsequent metabolism of carbamoyl phosphate generates ATP and releases ammonia [PMID 10601204, 34494882]. The fate of oxamate is unclear although [PMID 34494882] provide evidence that it is not degraded further. 

The variant pathway allantoin degradation to glyoxylate III shows a possible alternative route of allantoin degradation, where the ureidoglycolate intermediate is processed differently. The enzyme ureidoglycolate lyase can convert ureidoglycolate to glyoxylate and urea; glyoxylate could then enter general metabolism, where it would be converted by the successive action of three enzymes to 3-phosphoglycerate, feeding into glycolysis I (from glucose 6-phosphate) (see glycolate and glyoxylate degradation I). However, this route would imply that allantoin can serve as a sole source of carbon in E. coli, which it cannot. Additionally, ureidoglycolate lyase is poorly characterized.

Reactions in order:
[allantoin degradation to ureidoglycolate II (ammonia producing)]
1. (S)-(+)-allantoin [out] + H+ [out] => (S)-(+)-allantoin [in] + H+ [in] (TRANS-RXN0-444; location: inner membrane (sensu Gram-negative Bacteria))
   enzyme: allantoin transporter, encoded by allW (b0511); activated by allantoinase; evidence: experimental, PMID 37147430
2. (S)-(+)-allantoin + H2O => H+ + allantoate (EC 3.5.2.5; ALLANTOINASE-RXN)
   enzyme: allantoinase, encoded by allB (b0512); cofactors: Zn2+, Co2+; inhibited by Cu2+, L-dithiothreitol (competitive); Km (S)-(+)-allantoin 28600 µM, (S)-(+)-allantoin 37500 µM, (S)-(+)-allantoin 5500 µM, (S)-(+)-allantoin 6200 µM, (S)-(+)-allantoin 7300 µM, (S)-(+)-allantoin 9600 µM, (S)-(+)-allantoin 19500 µM, (S)-(+)-allantoin 79900 µM, (S)-(+)-allantoin 17000 µM; evidence: experimental, PMID 10601204, 11092864, 12486048, 19248789. Note: Either Zn2+ or Co2+ can fulfill the cofactor requirement of the enzyme. The Zn2+-supplemented enzyme is selective for the S isomer of allantoin [PMID 12486048, 19248789], while the Co2+-supplemented enzyme can also hydrolyze the R isomer at a slower rate. The kinetic properties of the enzyme change significantly with the metal cofactor. Values for the Zn2+-supplemented enzyme are reported below, since it likely represents the in vivo form [PMID 12486048].
3. 2 H+ + allantoate + H2O => S-ureidoglycine + ammonium + CO2 (EC 3.5.3.9; ALLANTOATE-DEIMINASE-RXN)
   enzyme: allantoate amidohydrolase, encoded by allC (b0516); cofactors: Mn2+; evidence: experimental, PMID 10601204, 20038185, 19935661
4. S-ureidoglycine + H2O => S-ureidoglycolate + ammonium (EC 3.5.3.26; URUR-RXN)
   enzyme: (S)-ureidoglycine aminohydrolase, encoded by allE (b0515); cofactors: Mn2+; evidence: experimental, PMID 20038185
5. S-ureidoglycolate + NAD+ => oxalurate + NADH + H+ (EC 1.1.1.350; RXN0-7024)
   enzyme: ureidoglycolate dehydrogenase, encoded by allD (b0517); Km NAD+ 560 µM, S-ureidoglycolate 1060 µM; kcat NAD+ 62.39 /s, S-ureidoglycolate 57.06 /s; evidence: experimental, PMID 10601204, 23284870
6. NAD(P)+ + S-ureidoglycolate => NAD(P)H + oxalurate + H+ (EC 1.1.1.154; R165-RXN)
   no enzyme is linked to this step in the database
   follows step 4
7. phosphate + oxalurate => oxamate + carbamoyl phosphate (EC 2.1.3.5; OXAMATE-CARBAMOYLTRANSFERASE-RXN)
   enzyme: oxamate carbamoyltransferase, encoded by fdrA (b0518); evidence: author statement, PMID 34494882
   follows step 5
8. carbamoyl phosphate + ADP <=> carbamate + ATP (EC 2.7.2; RXN-14196)
   enzyme: carbamate kinase, encoded by ybcF (b0521); evidence: computational, PMID 22693442
9. carbamate + 2 H+ => ammonium + CO2 (EC 4.2.1.104; RXN0-5222; spontaneous)
   enzyme: putative carbamate decarboxylase, encoded by rutD (b1009); evidence: author statement, PMID 33839153

Genes (10): allW, allB, allC, allE, allD, fdrA, ybcF, rutD, carA, carB
